Pathway figure: Structural basis for the indispensable role of a unique zinc finger motif in LNX2 ubiquitination
Paper: Structural basis for the indispensable role of a unique zinc finger motif in LNX2 ubiquitination. Digant Nayak, et al. Oncotarget. 2015 Oct 27;6(33):34342-34357. PMC4741457, F9
Possible Homo sapiens genes, matched automatically to the figure's text: LNX2, NUMB, CTNNB1, MYC, AXIN2

Caption: For clarity, we show the effect of LNX2 on NOTCH pathway with the WNT pathway unaffected. However, NOTCH and WNT pathways have been reported to work cooperatively in tumorigenesis and hence a change in one will affect the other []. Based on our studies, LNX2 can bind numb and induce its ubiquitination and subsequent proteasomal degradation []. Numb inhibits the NOTCH pathway by degrading NICD []. Aberrant changes in the WNT and NOTCH pathways have been associated with cancer [, ]. This leads us to speculate a role for LNX2 in tumorigenesis by affecting the WNT and NOTCH pathways through the ubiquitination of Numb. Our study provides the structure of the functional machinery of LNX2 and thus a potential target for therapeutic intervention. Abbreviations: NICD, Notch intracellular domain; Ub, Ubiquitin.
